Ligand: compound 11j [PMID: 23021994]
Type: synthetic organic

Targets:
mechanistic target of rapamycin kinase [MTOR] (inhibitor, inhibition; pIC50 7.3; human; PMID 23021994)
phosphatidylinositol-4,5-bisphosphate 3-kinase catalytic subunit alpha [PIK3CA] (inhibitor, inhibition; pIC50 7.0; human; PMID 23021994)
phosphatidylinositol-4,5-bisphosphate 3-kinase catalytic subunit gamma [PIK3CG] (inhibitor, inhibition; pIC50 7.2; human; PMID 23021994)
SMG1 nonsense mediated mRNA decay associated PI3K related kinase [SMG1] (inhibitor, inhibition, selective; pIC50 10.0; human; PMID 23021994)